representative whole plasma EPA-derived icosanoids

Organisms with evidence: not recorded in this copy
Source: MetaCyc
The source copy stores no step order; order and directions below are inferred from shared metabolites.

Reactions in order:
1. oxygen + (5Z,8Z,11Z,14Z,17Z)-icosapentaenoate => 5(S)-HpEPE (EC 1.13.11.34; RXN-23478)
   enzyme: 5-lipoxygenase, gene not recorded
2. 5(S)-HpEPE + 2 glutathione => 5(S)-HEPE + H2O + glutathione disulfide (EC 1.11.1.12; RXN-23477)
   enzyme: phospholipid-hydroperoxide glutathione peroxidase GPX4, gene not recorded
3. (5Z,8Z,11Z,14Z,17Z)-icosapentaenoate + oxygen + a reduced unknown electron carrier => 9-HEPE + H2O + an oxidized unknown electron carrier (RXN-23515; spontaneous)
4. reaction without a stored equation (RXN-23562)

Identifier: PWY-8413
Pathway class: Icosanoid Metabolism
Expected taxonomic range: Mammalia
